L-methionine biosynthesis via de novo pathway in Azoarcus olearius

Class: Amino-acid biosynthesis

Sub-pathway: O-succinyl-L-homoserine from L-homoserine
Step 1 of 1: Homoserine O-succinyltransferase, gene metXS (azo3971), UniProt A1KCN1, EC 2.3.1.46
  L-homoserine + succinyl-CoA = O-succinyl-L-homoserine + CoA [RHEA:22008]
  Location: Cytoplasm
  Function: Transfers a succinyl group from succinyl-CoA to L-homoserine, forming succinyl-L-homoserine.
  Evidence for the pathway: by sequence model
